Olfr1044 (MGI:MGI:3030878)
Organism: Mus musculus
Type: Gene Ontology causal activity model

Annotated activities:
- Or8u9 acts causally upstream of or within G protein-coupled receptor signaling pathway [PMID 14611657]
- Or8u9 acts causally upstream of or within sensory perception of smell [PMID 14611657]
- Or8u9 has olfactory receptor activity [PMID 14611657]
Other statements:
- Or8u9 (located in membrane) [PMID 14611657]